Ethylenebis(dithiocarbamates)
Caenorhabditis elegans, Comparative Toxicogenomics Database, MeSH D005028

Effects on cell and tissue processes:
- Ethylenebis(dithiocarbamates) results in decreased hatching, in Ovum (PMID 26987796)
